Subunit: TDO2
Organism: Homo sapiens

Complexes listed under this subunit:
- TDO2 x8 [PDB; PDB:6pyy, PDB:9at2, PDB:8vzv, PDB:7ui3, PDB:7lu7, PDB:8r5q, PDB:8w1h, PDB:6ud5]